Organism: Saccharomyces cerevisiae S288C
Source: CYC2008 curated catalogue

Subunits:
1. APC1
2. APC11
3. APC2
4. APC4
5. APC5
6. APC9
7. CDC16
8. CDC20
9. CDC23
10. CDC26
11. CDC27
12. CDH1
13. DOC1
14. MND2
15. SWM1

Method: Affinity Capture-MS
References: PMID 9469814

Complex: anaphase-promoting complex